Automatic matches of the figure's words to Homo sapiens gene names (unchecked): IL1B, TOLLIP, MYD88, SIGIRR, TRAF6, TAB1, JUN, IRAK1, IRAK4, IRAK2

Caption: IL-1RI signaling. Upon binding of IL-1 to IL-1RI, an IL-1RAcP is recruited to form a high affinity IL-1R1-IL-1RAcP heterodimeric receptor, which initiates the downstream signaling cascade. The trimeric complex rapidly assembles MyD88 and IRAK4 and forms a stable IL-1-induced first signaling module, which subsequently phosphorylates IRAK1 and IRAK2, and recruits TRAF6. Complexes of IRAK1, IRAK2 and TRAF6 dissociate from the initial receptor complex and promote TGFβ-activated protein kinase (TAK)1/TAK-binding protein (TAB)1 association, which is followed by the activation of NFκB, JNK and p38 MAPK pathways. Activation of the IKK complex by IL-1 promotes IκBα ubiquitination. The nuclear translocation of NFκB with the nuclear translocation of c-JUN, induced by the activation of JNK and p38 MAPK, modulates the gene expression of IL-6, TNFα, IL-1β, IFNα, IFNβ and TGFβ. Multiple negative regulators of this pathway, including inhibitory IL-RII, secreted soluble (s)IL-1RI and sIL-RII, regulatory IL-1R1a and SIGIRR provide a negative feedback control of this pathway and suppress excessive IL-1 signaling.
Paper: A role of IL-1R1 signaling in the differentiation of Th17 cells and the development of autoimmune diseases. Yonggang Sha, et al. Self Nonself. 2011 Jan-Mar;2(1):35-42. PMC3136902, F1
Pathway figure: IL-1RI signaling
